Immunity, endothelial injury and complement-induced coagulopathy in COVID-19
Immunity, endothelial injury and complement-induced coagulopathy in COVID-19. Luca Perico, et al. Nat Rev Nephrol. 2020 Oct 19 :1-19. PMC7570423, F1

a | Severe acute respiratory syndrome coronavirus 2 (SARS-CoV-2) is a typical betacoronavirus belonging the Orthocoronavirinae family. Each SARS-CoV-2 virion has a diameter of approximately 100–200 nm. Like other coronaviruses, the SARS-CoV-2 envelope comprises a lipid membrane and three structural components: the spike (S) glycoprotein, the envelope (E) protein and the membrane (M) protein. Within the viral envelope, the nucleocapsid (N) protein holds the positive-sense single-stranded RNA, which is 29,903 bases in length. b | The SARS-CoV-2 genome is composed of ten open reading frames (ORFs). At least two-thirds of the viral genome are contained in ORF1a and ORF1b, which together encode a polyprotein, pp1ab, which is further cleaved into 16 non-structural proteins that are involved in genome transcription and replication. Of these proteins, papain-like protease (PLpro) and 3C-like protease (3CLpro) are encoded by ORF1a, whereas RNA-dependent RNA polymerase (RdRp), helicase (Hel) and exonuclease (ExoN) are encoded by ORF1b. The remaining ORFs encode the structural S glycoproteins, and the E protein, M protein and N protein, as well as several accessory proteins with unknown functions. c | SARS-CoV-2 enters the host cell using the endosomal pathway and the cell surface non-endosomal pathway. In the setting of endosomal entry, the SARS-CoV-2 virion attaches to its target cells by direct binding of the S glycoprotein to the host receptor angiotensin-converting enzyme 2 (ACE2). Upon binding, the transmembrane protease serine 2 (TMPRSS2) cleaves and primes S glycoprotein, leading to the fusion of the viral and cell membranes. In addition to canonical viral entry via the endosomal pathway, non-endosomal entry at the plasma membrane may be an additional infection route for SARS-CoV-2. Within the target cells, SARS-CoV-2 is disassembled to release nucleocapsid and viral RNA into the cytoplasm for translation and replication. Translated viral proteins are then assembled in the endoplasmic reticulum (ER) to form the new virions, which are then released from the Golgi membrane system by exocytosis into the extracellular compartment.

Automatic matches of the figure's words to Homo sapiens gene names (unchecked): PPIA, TMPRSS2, ACE2
